Combined effect of dichloroacetate and 3-bromopyruvate on glucose metabolism in colorectal cancer cell line, HT-29; the mitochondrial pathway apoptosis
The combined effect of dichloroacetate and 3-bromopyruvate on glucose metabolism in colorectal cancer cell line, HT-29; the mitochondrial pathway apoptosis. Hojatolla Nikravesh, et al. BMC Cancer. 2021;21:903. PMC8349486, F9

Represented regarding apoptotic effects of 3Br-P combined with DCA in colorectal cancer cell line HT-29
